Organism: Homo sapiens
Source: miRTarBase
Content: experimentally tested microRNA to target interactions; genes are those of the organism named

Repressed targets with strong evidence (1):
- CLDN7 (claudin 7): Luciferase reporter assay, Western blotting, qRT-PCR; PMID 32547067

Weak evidence from HITS-CLIP, PMID 19536157 (7):
- KIAA1586 (KIAA1586)
- ZNF669 (zinc finger protein 669)
- CALU (calumenin)
- QRFPR (pyroglutamylated RFamide peptide receptor)
- SMG1 (SMG1 nonsense mediated mRNA decay associated PI3K related kinase)
- SYNDIG1L (synapse differentiation inducing 1 like)
- PSMB2 (proteasome 20S subunit beta 2)

Weak evidence from HITS-CLIP, PMID 22927820 (2):
ZSCAN2 F2R

Weak evidence from HITS-CLIP, PMID 23313552 (3):
KDELR1, CHD9, MRPL10

Weak evidence from HITS-CLIP, PMID 23824327 (31):
DNAAF10, AOPEP, IRGQ, HRH4, UBN2, COL22A1, KIF1C, MTRNR2L5, HFE, PLEKHA2, ISG20L2, C20orf144, MSRB3, HM13, ZNF786, PPP1R3B, SH3D19, KIR3DX1, TIMM29, CCDC69, SLC35F6, BLOC1S6, RALGPS2, CCDC85C, SLC35F5,
SEC14L4, LRRD1, ABHD15, XIAP, ICA1L, GINM1

Weak evidence from HITS-CLIP, PMID 27418678 (4):
FXN, MAP2, NLRP11, ZC2HC1C

Weak evidence from HITS-CLIP, PMID 28735896 (2):
- ABCF1 (ATP binding cassette subfamily F member 1)
- BORCS7 (BLOC-1 related complex subunit 7)

Weak evidence from PAR-CLIP, PMID 20371350 (7):
MEIS3P1, H3-3B, CDK2AP2, SLC28A1, LRRC1, TBC1D4, ABI2

Weak evidence from PAR-CLIP, PMID 21572407 (4):
- ARGLU1 (arginine and glutamate rich 1)
- PVR (PVR cell adhesion molecule)
- YARS1 (tyrosyl-tRNA synthetase 1)
- YOD1 (YOD1 deubiquitinase)

Weak evidence from PAR-CLIP, PMID 22012620 (2):
C6orf132 IFTAP

Weak evidence from PAR-CLIP, PMID 22100165 (2):
CAPZA1, GAGE1

Weak evidence from PAR-CLIP, PMID 23446348 (1):
- SYNPO2L (synaptopodin 2 like)

Weak evidence from PAR-CLIP, PMID 23592263 (21):
- EFNB1 (ephrin B1)
- AP3D1 (adaptor related protein complex 3 subunit delta 1)
- KLHDC3 (kelch domain containing 3)
- CALM3 (calmodulin 3)
- BCL9L (BCL9 like)
- CCNF (cyclin F)
- WASL (WASP like actin nucleation promoting factor)
- AGO2 (argonaute RISC catalytic component 2)
- POGZ (pogo transposable element derived with ZNF domain)
- POC1A (POC1 centriolar protein A)
- SOX4 (SRY-box transcription factor 4)
- METTL1 (methyltransferase 1, tRNA methylguanosine)
- PDPR (pyruvate dehydrogenase phosphatase regulatory subunit)
- H3-3A (H3.3 histone A)
- FSTL4 (follistatin like 4)
- FAM217B (family with sequence similarity 217 member B)
- CCND1 (cyclin D1)
- TWIST1 (twist family bHLH transcription factor 1)
- NRAS (NRAS proto-oncogene, GTPase)
- XKR4 (XK related 4)
- TOMM20 (translocase of outer mitochondrial membrane 20)

Weak evidence from PAR-CLIP, PMID 24398324 (1):
RAB11FIP4

Weak evidence from PAR-CLIP, PMID 26701625 (10):
ASB16, ATG2A, CHD4, CRY2, DIRAS1, MYH9, PTMA, SERPINH1, SUSD1, WDTC1

Weak evidence from PAR-CLIP, PMID 27292025 (1):
WNT8B

microRNA: hsa-miR-1193
